sall1a (ZFIN:ZDB-GENE-020228-2)
Organism: Danio rerio
Type: Gene Ontology causal activity model

Annotated activities:
- sall1a acts causally upstream of or within positive regulation of fibroblast growth factor receptor signaling pathway [PMID 16501170]
- sall1a acts causally upstream of or within embryonic pectoral fin morphogenesis [PMID 16501170]